# (3S)-3-amino-3-(3-chloro-4-hydroxyphenyl)propanoyl-[peptidyl-carrier protein SgcC2] monooxygenase
EC 1.14.14.15
Class: Oxidoreductases > Acting on paired donors, with incorporation or reduction of molecular oxygen > With reduced flavin or flavoprotein as one donor, and incorporation of one atom of oxygen into the other donor
Systematic name: (3S)-3-amino-3-(3-chloro-4-hydroxyphenyl)propanoyl-[peptidyl-carrier protein SgcC2],FADH2:oxygen oxidoreductase (5-hydroxylating)
Also called: SgcC

## Reaction
- (3S)-3-amino-3-(3-chloro-4-hydroxyphenyl)propanoyl-[peptidyl-carrier protein SgcC2] + FADH2 + O2 = (3S)-3-amino-3-(3-chloro-4,5-dihydroxyphenyl)propanoyl-[peptidyl-carrier protein SgcC2] + FAD + H2O

## Reactions in KEGG
- (S)-3-Chloro-beta-tyrosyl-[pcp] + FADH2 + Oxygen <=> (S)-3-Chloro-4,5-dihydroxy-beta-phenylalanyl-[pcp] + FAD + H2O (R10731)

## Substrates
- (3S)-3-amino-3-(3-chloro-4-hydroxyphenyl)propanoyl-[peptidyl-carrier protein SgcC2]; FADH2; O2

## Products
- (3S)-3-amino-3-(3-chloro-4,5-dihydroxyphenyl)propanoyl-[peptidyl-carrier protein SgcC2]; FAD; H2O

## Pathways
- Biosynthesis of enediyne antibiotics (map01059)
- Metabolic pathways (map01100)
- Biosynthesis of secondary metabolites (map01110)

## Comment
- The enzyme from the bacterium Streptomyces globisporus is involved in the biosynthesis of the (S)-3-chloro-5-hydroxy-beta-tyrosine moiety prior to incorporation into the chromoprotein antitumor antibiotic C-1027.

## Orthologs
- two-component FAD-dependent monooxygenase (sgcC, mdpC, K21184)

## History
- EC 1.14.14.15 created 2014

## References
- Lin S et al. Characterization of the two-component, FAD-dependent monooxygenase SgcC that requires carrier protein-tethered substrates for the biosynthesis of the enediyne antitumor antibiotic C-1027. J Am Chem Soc 130:6616-23 (2008) PMID:18426211
